MNXR107012: ethanolamine:oxygen oxidoreductase (deaminating)

Reaction: ethanolamine (MNXM218) + O2 (MNXM735438) + H2O (WATER) = NH4(+) (MNXM729302) + H2O2 (MNXM732620) + glycolaldehyde (MNXM734590)
Mass and charge balanced.
Compounds:
- ethanolamine (MNXM218; chebi:57603), C2H8NO, charge 1, SMILES [NH3+]CCO
- O2 (MNXM735438; chebi:15379), O2, charge 0, SMILES O=O
- H2O (WATER; mnx:WATER), H2O, charge 0, SMILES [H]O[H]
- NH4(+) (MNXM729302; chebi:28938), H4N, charge 1, SMILES [H][N+]([H])([H])[H]
- H2O2 (MNXM732620; chebi:16240), H2O2, charge 0, SMILES [H]OO[H]
- glycolaldehyde (MNXM734590; chebi:17071), C2H4O2, charge 0, SMILES O=CCO
EC numbers: 1.4.3.8 (ethanolamine oxidase)

The same reaction in each source database:
- KEGG R01469 (ethanolamine:oxygen oxidoreductase (deaminating)): Ethanolamine + H2O + Oxygen <=> Glycolaldehyde + Ammonia + Hydrogen peroxide
- MetaCyc ETHANOLAMINE-OXIDASE-RXN: dioxygen + H2O + ethanolamine => ammonium + hydrogen peroxide + glycolaldehyde
- Rhea 18581: ethanolamine + O2 + H2O = glycolaldehyde + H2O2 + NH4(+)
- ModelSEED rxn01072 (Ethanolamine:oxygen oxidoreductase (deaminating); R01469; ethanolamine oxidase; ethanolamine:oxygen oxidoreductase (deaminating)): H2O + O2 + Aminoethanol = NH3 + H2O2 + Glycolaldehyde
- ModelSEED rxn42824: H2O + O2 + Aminoethanol = H2O2 + Glycolaldehyde + NH4+
- VMH ETHAS: Hydrogen peroxide + Ammonium + glycolaldehyde => O2 + Water + Ethanolamine
